Organism: Pneumocystis carinii

Member: Thymidylate synthase, gene THYA, UniProt P13100, EC 2.1.1.45
  dUMP + (6R)-5,10-methylene-5,6,7,8-tetrahydrofolate = 7,8-dihydrofolate + dTMP [RHEA:12104]

Pathway: dTTP biosynthesis (pyrimidine metabolism) in Pneumocystis carinii.
